Organism: Homo sapiens
Source: CORUM
Purification: cosedimentation in solution
Reference: PMID 10535940

Subunits (5):
- CUL2 (cullin 2): Cullin-2
- ELOB (elongin B): Elongin-B
- ELOC (elongin C): Elongin-C
- RBX1 (ring-box 1): E3 ubiquitin-protein ligase RBX1
- VHL (von Hippel-Lindau tumor suppressor): von Hippel-Lindau disease tumor suppressor

Complex: Ubiquitin E3 ligase (VHL, TCEB1, TCEB2, CUL2, RBX1)
Ubiquitin E3 ligases covalently attach ubiquitin to a lysine residue on a target protein. Polyubiquitination marks proteins for degradation by the proteasome.
Synonyms: VHL-Elongin BC-CUL2-RBX1 complex
Functions: protein binding; ubiquitin-dependent protein catabolic process; protein ubiquitination
